Transport systems of one family in the Transporter Classification Database (β-Barrel Porins).

Cyclodextrin (high affinity)/linear malto-oligosaccharide (low affinity) porin, CymA (Orlik et al. 2003). Electroosmosis influences the transport efficiency of cyclodextrins through the CymA pore (Bhamidimarri et al. 2016).
Example: CymA of Klebsiella oxytoca [Gram-negative bacteria]
Substrates: maltooligosaccharide
Protein: Q48391 - CymA - Klebsiella oxytoca - 1 TMS - Cell outer membrane / Multi-pass membrane protein
Structures: 4D51, 4D5B, 4D5D, 4V3G, 4V3H
PMIDs: 8594196

Putative porin, CymA
Example: Putative porin of Vibrio cholerae [γ-Proteobacteria]
Protein: K5RXM5 - CymA protein - Vibrio cholerae HC-44C1 - 1 TMS

Putative porin of 331 aas
Example: Putative porin of Yersinia pestis [Proteobacteria]
Substrates: molecule
Protein: I8STK0 - Putative exported protein - Yersinia pestis PY-113

Putative porin of 392 aas
Example: Putative porin of Rahnella aquatilis [Proteobacteria]
Substrates: molecule
Protein: H2IWN4 - Uncharacterized protein - Rahnella aquatilis (strain ATCC 33071 / DSM 4594 / JCM 1683 / NBRC 105701 / NCIMB 13365 / CIP 78.65)

Name of this entry: The Cyclodextrin Porin (CDP) Family (TC 1.B.26).